Organism: Marinobacter nauticus (strain ATCC 700491 / DSM 11845 / VT8) (Marinobacter aquaeolei)

Member: Thymidylate synthase, gene thyA (Maqu_2432), UniProt A1U3D8, EC 2.1.1.45
  dUMP + (6R)-5,10-methylene-5,6,7,8-tetrahydrofolate = 7,8-dihydrofolate + dTMP [RHEA:12104]
  Location: Cytoplasm
  Evidence for the pathway: by sequence model

Pathway: dTTP biosynthesis (pyrimidine metabolism) in Marinobacter nauticus (strain ATCC 700491 / DSM 11845 / VT8) (Marinobacter aquaeolei).
